Type: microRNA
Organism: Homo sapiens

Targets:
- [this microRNA] down-regulates the quantity of GLS by post transcriptional regulation. PMID 21135128

Regulator: miR-23b
Identifier: URS0000283D0A_9606